Pathway figure: Dynamic regulation of the mTOR/AKT–FOXO1 axis during decidualization and its disruption in endometriosis
Paper: Molecular Regulation of FOXO1 and Its Pathophysiological Significance in Endometriosis: A Narrative Review. Hiroshi Kobayashi, et al. Antioxidants (Basel). 2026 Jan;15(1). PMC12838002, F5
Automatic matches of the figure's words to Homo sapiens gene names (unchecked): FOXO1, PRL, IGFBP1

Caption: Dynamic regulation of the mTOR/AKT–FOXO1 axis during decidualization and its disruption in endometriosis. This figure illustrates the contrast between the decidualization process in normal endometrial stromal cells and the aberrant activation of PI3K/AKT/mTOR–FOXO1 signaling observed in endometriotic lesions. Upper panel: During normal decidualization, mTORC2 activity is reduced while mTORC1 activity is increased, leading to suppression of AKT phosphorylation. Consequently, FOXO1 phosphorylation is decreased, allowing FOXO1 to accumulate in the nucleus and enhance its transcriptional activity, thereby inducing the expression of decidualization-related genes such as PRL and IGFBP1. Lower panel: In endometriosis, estrogen stimulation, progesterone resistance, and constitutive activation of the PI3K/AKT pathway result in excessive activation of mTOR signaling, which promotes AKT-dependent phosphorylation and nuclear export of FOXO1. As a result, nuclear FOXO1 activity is reduced, the expression of IGFBP1 and PRL is suppressed, and defective decidualization ensues. Collectively, these findings indicate that the mTOR/AKT–FOXO1 axis plays a central role in the establishment of decidualization and in the pathophysiology of endometriosis
